Organism: Dechloromonas aromatica (strain RCB)

Sub-pathway: dUMP from dCTP (dUTP route)
Step 1 of 2: dCTP deaminase, gene dcd (Daro_0577), UniProt Q47IJ7, EC 3.5.4.13
  dCTP + H2O + H(+) = dUTP + NH4(+) [RHEA:22680]
  Evidence for the pathway: by sequence model
Step 2 of 2: Deoxyuridine 5'-triphosphate nucleotidohydrolase, gene dut (Daro_3140), UniProt Q47BB1, EC 3.6.1.23
  dUTP + H2O = dUMP + diphosphate + H(+) [RHEA:10248]
  Cofactors: Mg(2+)
  Function: This enzyme is involved in nucleotide metabolism: it produces dUMP, the immediate precursor of thymidine nucleotides and it decreases the intracellular concentration of dUTP so that uracil cannot be incorporated into DNA.
  Evidence for the pathway: by sequence model

Pathway: dUMP biosynthesis (pyrimidine metabolism) in Dechloromonas aromatica (strain RCB).
